Organism: Arabidopsis thaliana (Mouse-ear cress)

Sub-pathway: 1-deoxy-D-xylulose 5-phosphate from D-glyceraldehyde 3-phosphate and pyruvate
Step 1 of 1: 1-deoxy-D-xylulose-5-phosphate synthase, chloroplastic, gene DXS (At4g15560), UniProt Q38854, EC 2.2.1.7
  D-glyceraldehyde 3-phosphate + pyruvate + H(+) => 1-deoxy-D-xylulose 5-phosphate + CO2 [RHEA:12605] PMID:10982425
  Cofactors: Mg(2+), thiamine diphosphate
  Location: Plastid, chloroplast stroma
  Evidence for the pathway: experimental (PMID:10982425, PMID:11264287)

Pathway: 1-deoxy-D-xylulose 5-phosphate biosynthesis (metabolic intermediate biosynthesis) in Arabidopsis thaliana (Mouse-ear cress).
